Receptor: Ldlr
Organism: Mus musculus
Protein name: Low-density lipoprotein receptor

Ligands in cell-cell communication lists:
1. Apob (Apolipoprotein B-100): listed by Baccin 2020, Cain 2020, CellTalkDB, ConnectomeDB2025, LIANA mouse consensus, NicheNet v1, OmniPath ligrecextra, Skelly 2018; inferred from the human pair; stimulation; secreted ligand; curators' verdict: not expressed; PMID 24447298, 11327878, 12031600, 11986215, 15840700
2. Apoe (Apolipoprotein E): listed by Baccin 2020, Cain 2020, CellTalkDB, ConnectomeDB2025, LIANA mouse consensus, NicheNet v1, OmniPath ligrecextra, Skelly 2018; inferred from the human pair; stimulation; secreted ligand; curators' verdict: correct; PMID 20049331, 27922847, 12036962, 12036960, 20030366, 11327878, 24447298, 31677479, 15840700
3. F8 (Coagulation factor VIII): listed by Baccin 2020, Cain 2020, CellTalkDB, ConnectomeDB2025, LIANA mouse consensus, OmniPath ligrecextra, Skelly 2018; inferred from the human pair; secreted ligand; curators' verdict: irrelevant; PMID 15840700
4. Pf4 (Platelet factor 4): listed by Baccin 2020, Cain 2020, LIANA mouse consensus, NicheNet v1, OmniPath ligrecextra, Skelly 2018, Yuzwa 2016; stimulation; Chemokine; secreted ligand; curators' verdict: not expressed; PMID 11986215
5. Lrpap1 (Alpha-2-macroglobulin receptor-associated protein): listed by Cain 2020, ConnectomeDB2025, LIANA mouse consensus, NicheNet v1, OmniPath ligrecextra, Skelly 2018; inferred from the human pair; predicted; PMID 7822276, 20030366, 16630895, 33961781
6. Apoa1 (Apolipoprotein A-I): listed by ConnectomeDB2025, LIANA mouse consensus, NicheNet v1, OmniPath ligrecextra; predicted; PMID 16150825
7. Avp (Vasopressin-neurophysin 2-copeptin): listed by LIANA mouse consensus, NicheNet v1, OmniPath ligrecextra; predicted; PMID 32196115
8. Egf (Pro-epidermal growth factor): listed by LIANA mouse consensus, NicheNet v1, OmniPath ligrecextra; predicted; PMID 32196115
9. Pcsk9 (Proprotein convertase subtilisin/kexin type 9): listed by CellTalkDB, LIANA mouse consensus, OmniPath ligrecextra; inhibition; PMID 25110901, 29209441, 22081141, 18753623, 17435765, 18250299, 25613181, 19224862, 23085658, 19001363, 24440079
10. Wnt5a (Protein Wnt-5a): listed by LIANA mouse consensus, NicheNet v1, OmniPath ligrecextra; predicted; PMID 32196115
11. Actr2 (Actin-related protein 2): listed by LIANA mouse consensus, OmniPath ligrecextra; PMID 32196115
12. Apoa2 (Apolipoprotein A-II): listed by LIANA mouse consensus, OmniPath ligrecextra; PMID 32196115
13. Apoa4 (Apolipoprotein A-IV): listed by LIANA mouse consensus, OmniPath ligrecextra; PMID 32196115
14. Apoc2 (Apolipoprotein C-II): listed by LIANA mouse consensus, OmniPath ligrecextra; PMID 32196115
15. Apoc3 (Apolipoprotein C-III): listed by CellTalkDB, ConnectomeDB2025; PMID 27400128
16. Arpc5 (Actin-related protein 2/3 complex subunit 5): listed by LIANA mouse consensus, OmniPath ligrecextra; PMID 32196115
17. Hspa8 (Heat shock cognate 71 kDa protein): listed by LIANA mouse consensus, OmniPath ligrecextra; PMID 32196115
18. Trf: listed by LIANA mouse consensus, NicheNet v1; predicted
19. A0A0R4J1N3: listed by OmniPath ligrecextra; inhibition; PMID 27400128
20. Asgr1 (Asialoglycoprotein receptor 1): listed by ConnectomeDB2025; inferred from the human pair; PMID 34508778
21. Cholesterol: listed by MEBOCOST; metabolite receptor; PMID 10974047, 19063703, 26520906, 20090943, 26281596, 32855525, 23221398, 25487149, 24900971, 32220355, 34103960, 16741953, 27247956, 32236613, 25023761, 25394495, 32368969, 14978770, 18162663, 19913121, 28919473, 25403094, 27834848, 24675665, 33757439, 22911757, 29535632, 28762182, 22470048, 23580231, 27735997, 30273964, 31437157, 30566603, 16236385, 33423309, 7600118, 28515357, 24603306, 12213890, 24950000, 10669643, 25231171, 32334376, 23937379, 29988450, 26495026, 28012395, 30195495, 30896554, 9351364, 15523646, 20049331, 15358785, 22962999, 22544571, 25797218, 27442011, 20857860, 30584280, 34347016, 28469073, 17184503, 30508567, 33429337, 26686234, 26548330, 30182437, 9502769, 24518357, 15617508, 23654093, 27050279, 32438039, 20041784, 9249773, 22761797, 29301853, 34461308, 32109664, 27888903, 23431047, 26085104, 28145001, 21645898, 22683120, 23623643, 23599654, 22936343, 23422832, 22761969, 8941642, 26523989, 29931853, 24505463, 19916081, 23883163, 30600305, 31100394, 10333389, 28100270, 19888660, 33606190, 21343340, 11164418, 19632679, 22593575, 25548917, 17344580, 18672372, 17331334, 27175606, 28751953, 19322023, 31332430, 31358055, 21657943, 21559365, 10493153, 31647302, 27438015, 31511396, 33747976, 24851052, 29092018, 31753053, 31299237, 21273557, 28555288, 30744358, 21734060, 26246324, 32964731, 24940994, 9664080, 27401460, 24373748, 20176131, 26068142, 27707816, 17531953, 30332439, 30592221, 18039658, 30385871, 30704067, 27084371, 30876530, 20028367, 15450205, 26921684, 15118091, 28099631, 10395289, 19067122, 28169529, 22580899, 25468703, 27031271, 27763549, 29398429, 31167970, 32860619, 9405278, 27459037, 25889601, 26535009, 30576926, 24837748, 30768966, 31767163, 31815695, 16741291, 15677715, 27435541, 32161285, 11291309, 21153157, 25587205, 26721317, 17351764, 23166513, 15654122, 33515402, 29545368, 24443560, 9747026, 32644974, 24352472, 31913546, 29190549, 20887597, 19060325, 25272851, 27909053, 28063230, 17709443, 16185916, 29982529, 30741106, 30486328, 20197419, 32050453, 24412220, 27564380, 31004037, 29169169, 11397707, 32705598, 24489659, 24987033, 22332058, 20073037, 11387232, 32759540, 34558270, 26204136, 29204218, 27918728, 24930699, 20580938, 15904870, 22494195, 24256518, 25413784, 33977967, 11369802, 18799458, 10488949, 9360938, 19433409, 25675507, 12910492, 15888329, 22059152, 32685494, 25754609, 25811180, 18193043, 28013406, 24770487, 30765502, 34615375, 11983917, 32727844, 18187606, 24472543, 26546829, 18771980, 11181749, 26786161, 21377952, 32918994, 16920108, 26040332, 27769814, 17720268, 11445560, 29321129, 25070550, 26700830, 24993279, 25201834, 23862065, 27378433, 28292942, 25504870, 27350674, 28874442, 17766366, 9360301, 20459026, 27998977
22. Hsp90b1 (Endoplasmin): listed by NicheNet v1; predicted
23. Lipc (Hepatic triacylglycerol lipase): listed by CellTalkDB; PMID 16384559
24. Rps27a (Ubiquitin-ribosomal protein eS31 fusion protein): listed by OmniPath ligrecextra
25. Tf (Serotransferrin): listed by OmniPath ligrecextra; PMID 32196115
26. Uba52 (Ubiquitin-ribosomal protein eL40 fusion protein): listed by OmniPath ligrecextra
27. Ubb (Polyubiquitin-B): listed by OmniPath ligrecextra
28. Ubc (Polyubiquitin-C): listed by OmniPath ligrecextra
29. Wnt7a (Protein Wnt-7a): listed by LIANA mouse consensus